MNXR151144: 4-CARBOXYMUCONOLACTONE-DECARBOXYLASE-RXN

Reaction: CO2 + (4,5-dihydro-5-oxofuran-2-yl)-acetate = 4-Carboxymuconolactone
Not balanced or not checked.
EC numbers: 4.1.1.44 (4-carboxymuconolactone decarboxylase)

The same reaction in each source database:
- BiGG 4CMLCL_kt (4-CARBOXYMUCONOLACTONE-DECARBOXYLASE-RXN): CO2 CO2 + 5-Oxo-4,5-dihydrofuran-2-acetate = H+ + 4-Carboxymuconolactone
- BiGG CMLDC (4 carboxymuconolactone decarboxylase): CO2 CO2 + H+ + 5-Oxo-4,5-dihydrofuran-2-acetate = 4-Carboxymuconolactone
